Coenzyme A biosynthesis in Methanococcoides burtonii (strain DSM 6242 / NBRC 107633 / OCM 468 / ACE-M)

Class: Cofactor biosynthesis

Member: GTP-dependent dephospho-CoA kinase, gene Mbur_2282, UniProt Q12TT4, EC 2.7.1.237
  3'-dephospho-CoA + GTP = GDP + CoA + H(+) [RHEA:61156]
  Function: Catalyzes the GTP-dependent phosphorylation of the 3'-hydroxyl group of dephosphocoenzyme A to form coenzyme A (CoA).
  Evidence for the pathway: by sequence model
Member: Probable L-tyrosine/L-aspartate decarboxylase, gene mfnA (Mbur_1732), UniProt Q12VA2, EC 4.1.1.11, 4.1.1.25
  L-tyrosine + H(+) = tyramine + CO2 [RHEA:14345]
  L-aspartate + H(+) = beta-alanine + CO2 [RHEA:19497]
  Cofactors: pyridoxal 5'-phosphate
  Function: Catalyzes the decarboxylation of L-tyrosine to produce tyramine for methanofuran biosynthesis. Can also catalyze the decarboxylation of L-aspartate to produce beta-alanine for coenzyme A (CoA) biosynthesis.
  Evidence for the pathway: by sequence model
